# leucine rich repeat containing 32
Class: protein
Family: Leucine-rich repeat proteins
Genes: human LRRC32; mouse Lrrc32; rat Lrrc32

Ligands:
livmoniplimab (antibody, binding; pKd 9.1; human)